A biosynthetic gene cluster
Organism: Yersinia ruckeri ATCC 29473 (NCBI taxon 527005)
Biosynthetic class: NRPS, Type I (thioesterases yruck0001_11720)
Locus: ACCC01000028.1, positions 3593-21565. Evidence linking the locus to the compound: Knock-out studies; Heterologous expression; Gene expression correlated with compound production
Annotation: completeness complete, quality questionable.

Genes, in cluster order
- yruck0001_11670 (EEP98509.1; 189 aa, + strand): hypothetical protein
- yruck0001_11680 (EEP98510.1; 181 aa, - strand): Lantibiotic biosynthesis protein, flavoprotein. predicted role: biosynthetic, additional; domains Flavoprotein
- yruck0001_11690 (EEP98511.1; 143 aa, - strand): Globin
- yruck0001_11700 (EEP98512.1; 290 aa, - strand): Acetyltransferase
- yruck0001_11710 (EEP98513.1; 376 aa, - strand): Acyl-CoA dehydrogenase fadE20. predicted role: biosynthetic, additional; domains Acyl-CoA_dh_N, Acyl-CoA_dh_M, Acyl-CoA_dh_1
- yruck0001_11720 (EEP98514.1; 243 aa, - strand): hypothetical protein. predicted role: biosynthetic, additional; domain order Thioesterase
- yruck0001_11730 (EEP98515.1; 535 aa, - strand): Glucose-methanol-choline oxidoreductase
- yruck0001_11740 (EEP98516.1; 1123 aa, - strand): Peptide synthetase. predicted role: biosynthetic; domain order Heterocyclization - AMP-binding - PCP
- yruck0001_11750 (EEP98517.1; 453 aa, + strand): Transporter, major facilitator family. predicted role: transport
- yruck0001_11760 (EEP98518.1; 182 aa, - strand): Transcriptional regulator, ArsR family/rhodanese-like domain protein. predicted role: biosynthetic, additional
- yruck0001_11770 (EEP98519.1; 168 aa, + strand): hypothetical protein
- yruck0001_11780 (EEP98520.1; 83 aa, + strand): hypothetical protein
- yruck0001_11790 (EEP98521.1; 284 aa, - strand): rRNA (Guanine-N1-)-methyltransferase. predicted role: biosynthetic, additional
- yruck0001_11800 (EEP98522.1; 569 aa, - strand): Peptidoglycan synthetase ftsI
- yruck0001_11810 (EEP98523.1; 246 aa, + strand): hypothetical protein
- yruck0001_11820 (EEP98524.1; 63 aa, + strand): Cold shock-like protein cspE
- yruck0001_11830 (EEP98525.1; 38 aa, - strand): hypothetical protein

Assembly line
Module Unk01 on yruck0001_11740 (NRPS type1): adenylation selecting cysteine [Structure-based inference; Sequence-based prediction]

References: PMID 23572522, PMID 11158751

This cluster makes holomycin (MIBiG BGC0002091).

Compounds
- holomycin: SMILES CC(=O)NC1=C2C(=CSS2)NC1=O; bioactivity: antibacterial, inhibitor; structure evidence: NMR; database ids npatlas:NPA013565, pubchem:10262683, chebi:156451, chembl:CHEMBL476226, chemspider:8438162